Data on one enzyme class from the literature (BRENDA)
Reaction: precorrin-6B + NADP+ = precorrin-6A + NADPH + H+

Reaction and mechanism:
- precorrin-6B + NADP+ = precorrin-6A + NADPH + H+ (reaction mechanism); Pseudomonas denitrificans (nom. rej.) [Kiuchi 1992]

Natural substrates and products:
- enzyme is essential for biosynthesis of cobalamin, i.e. vitamin B12, anaerobic growth of the pleiotrophic mutant is affected when either nitrate, nitrite, or nitrous oxide is used as terminal electron acceptor, which is reversible by addition of cobalamine or cobinamide to the minimal medium; Paracoccus denitrificans, Paracoccus denitrificans Pd 1222 [Shearer 1999]
- precorrin-6A + NADPH -> precorrin-6B + NADP+ (enzyme catalyzes step 10 in the biosynthesis of cobalamine, vitamin B12, pathway overview); Pseudomonas denitrificans (nom. rej.) [Roessner 1995]
- precorrin-6A + NADPH -> precorrin-6B + NADP+ (step in the biosynthesis of cobalamine, vitamin B12); Pseudomonas denitrificans (nom. rej.), Pseudomonas denitrificans (nom. rej.) SC510 Rif [Kiuchi 1992]
- Precorrin-6X + NADPH -> Precorrin-6Y + NADP+ (reduction step along the pathway to corrins); Pseudomonas denitrificans (nom. rej.) [Blanche 1992]

Substrates and products:
- precorrin-6A + NADPH -> precorrin-6B + NADP+; Pseudomonas denitrificans (nom. rej.) [Roessner 1995]
- precorrin-6A + NADPH -> precorrin-6B + NADP+ (stereospecific hydride transfer from NADPH to the enzyme, NMR analysis of reaction product, deuterium-labeling); Pseudomonas denitrificans (nom. rej.), Pseudomonas denitrificans (nom. rej.) SC510 Rif [Kiuchi 1992]
- Precorrin-6X + NADPH -> Precorrin-6Y + NADP+; Pseudomonas denitrificans (nom. rej.) [Blanche 1992]

Cofactors:
- NADPH; Pseudomonas denitrificans (nom. rej.) [Roessner 1995, Blanche 1992, Kiuchi 1992]

KM:
- 0.0036 mM for precorrin-6X; Pseudomonas denitrificans (nom. rej.) [Blanche 1992]
- 0.0235 mM for NADPH; Pseudomonas denitrificans (nom. rej.) [Blanche 1992]

Specific activity:
- 0.127 µmol/min/mg; Pseudomonas denitrificans (nom. rej.) [Blanche 1992]

Variants:
- cobK transposon mutagenesis for construction of a pleiotrophic mutant NS52, unable to synthesize cobalamin, and to use ethanolamine as carbon and energy source for aerobic growth, the anaerobic growth of the mutant is affected when either nitrate, nitrite, or nitrous oxide is used as terminal electron acceptor, which is reversible by addition of cobalamine or cobinamide to the minimal medium, phenotype, overview; Paracoccus denitrificans [Shearer 1999]
- JJ117-12 (mutant strain of Methanococcus maripaludis JJ to study the role of the precorrin 6-X reductase gene in cobamide biosynthesis); Methanococcus maripaludis [Kim 2005]
- JJ117-13 (mutant strain of Methanococcus maripaludis JJ to study the role of the precorrin 6-X reductase gene in cobamide biosynthesis); Methanococcus maripaludis [Kim 2005]
- JJ117-14 (mutant strain of Methanococcus maripaludis JJ to study the role of the precorrin 6-X reductase gene in cobamide biosynthesis); Methanococcus maripaludis [Kim 2005]
- JJ117-15 (mutant strain of Methanococcus maripaludis JJ to study the role of the precorrin 6-X reductase gene in cobamide biosynthesis); Methanococcus maripaludis [Kim 2005]
- JJ120 (mutant strain of Methanococcus maripaludis JJ to study the role of the precorrin 6-X reductase gene in cobamide biosynthesis); Methanococcus maripaludis [Kim 2005]
- JJ121 (mutant strain of Methanococcus maripaludis JJ to study the role of the precorrin 6-X reductase gene in cobamide biosynthesis); Methanococcus maripaludis [Kim 2005]
- JJ122 (mutant strain of Methanococcus maripaludis JJ to study the role of the precorrin 6-X reductase gene in cobamide biosynthesis); Methanococcus maripaludis [Kim 2005]
- JJ201 (mutant strain of Methanococcus maripaludis JJ to study the role of the precorrin 6-X reductase gene in cobamide biosynthesis); Methanococcus maripaludis [Kim 2005]
- JJ202 (mutant strain of Methanococcus maripaludis JJ to study the role of the precorrin 6-X reductase gene in cobamide biosynthesis); Methanococcus maripaludis [Kim 2005]
- JJ240 (mutant strain of Methanococcus maripaludis JJ to study the role of the precorrin 6-X reductase gene in cobamide biosynthesis); Methanococcus maripaludis [Kim 2005]
- JJ241 (mutant strain of Methanococcus maripaludis JJ to study the role of the precorrin 6-X reductase gene in cobamide biosynthesis); Methanococcus maripaludis [Kim 2005]
- JJ242 (mutant strain of Methanococcus maripaludis JJ to study the role of the precorrin 6-X reductase gene in cobamide biosynthesis); Methanococcus maripaludis [Kim 2005]
- JJ243 (mutant strain of Methanococcus maripaludis JJ to study the role of the precorrin 6-X reductase gene in cobamide biosynthesis); Methanococcus maripaludis [Kim 2005]

Subunits:
- x * 28095, sequence calculation, x * 26000, recombinant enzyme, SDS-PAGE; Pseudomonas denitrificans (nom. rej.) [Roessner 1995]
- monomer (1 * 31000, SDS-PAGE); Pseudomonas denitrificans (nom. rej.) [Blanche 1992]

Molecular weight:
- 26000 Da (x * 28095, sequence calculation, x * 26000, recombinant enzyme, SDS-PAGE); Pseudomonas denitrificans (nom. rej.) [Roessner 1995]
- 27000 Da (gel filtration); Pseudomonas denitrificans (nom. rej.) [Blanche 1992]
- 28080 Da (calculation from nucleotide sequence); Pseudomonas denitrificans (nom. rej.) [Blanche 1992]
- 28095 Da (x * 28095, sequence calculation, x * 26000, recombinant enzyme, SDS-PAGE); Pseudomonas denitrificans (nom. rej.) [Roessner 1995]
- 31000 Da (1 * 31000, SDS-PAGE); Pseudomonas denitrificans (nom. rej.) [Blanche 1992]

pH optimum:
- 8 (assay at); Pseudomonas denitrificans (nom. rej.) [Roessner 1995]

Temperature optimum:
- 30 °C (assay at); Pseudomonas denitrificans (nom. rej.) [Roessner 1995]

Cloning:
- DNA and amino acid sequence determination and analysis of gene cobK, subcloning of gene cobK for mutant construction in Escherichia coli strain S17-1; Paracoccus denitrificans [Shearer 1999]
- functional overexpression of gene cobK together with the other 11 of the first 12 enzymes involved in biosynthesis of cobalamin, vitamin B12, from aminolevulinic acid, in Escherichia coli strains TB1 and BL21(DE3); Pseudomonas denitrificans (nom. rej.) [Roessner 1995]

Purification:
- recombinant soluble enzyme from Escherichia coli; Pseudomonas denitrificans (nom. rej.) [Roessner 1995]

Enzyme: EC 1.3.1.54: precorrin-6A reductase.
Class: Oxidoreductases > Acting on the CH-CH group of donors > With NAD+ or NADP+ as acceptor
Synonyms: precorrin 6-X reductase, precorrin-6 reductase, precorrin-6A reductase, precorrin-6x reductase, precorrin-6Y:NADP+ oxidoreductase, Reductase, precorrin 6x (Pseudomonas denitrificans clone pXL367 gene cobK)
BRENDA pathways: vitamin B12 metabolism
KEGG pathways: Porphyrin metabolism
MetaCyc pathways: cob(II)yrinate a,c-diamide biosynthesis II (late cobalt incorporation)
Protein:
- Pseudomonas denitrificans (nom. rej.), Pseudomonas denitrificans (nom. rej.) SC510 Rif [Roessner 1995, Kiuchi 1992]
- recombinant strain; Pseudomonas denitrificans (nom. rej.) [Blanche 1992]
- cbiJ (Q977V1) (Methanococcus maripaludis cbiJ and surrounding sequence); Methanococcus maripaludis, Methanococcus maripaludis JJ [Kim 2005]
- cobK (Q9R9K2); Paracoccus denitrificans, Paracoccus denitrificans Pd 1222 [Shearer 1999]
Names used:
- precorrin 6-X reductase; Methanococcus maripaludis [Kim 2005]
- precorrin-6 reductase; Pseudomonas denitrificans (nom. rej.) [Roessner 1995]
- precorrin-6A reductase; Methanococcus maripaludis [Kim 2005]
- precorrin-6x reductase; Paracoccus denitrificans, Pseudomonas denitrificans (nom. rej.) [Shearer 1999, Kiuchi 1992]

References:
[Roessner 1995] Roessner, C.A.; Spencer, J.B.; Ozaki, S.; Min, C.; Atshaves, B.P.; Nayar, P.; Anousis, N.; Stolowich, N.J.; Holderman, M.T.; Scott, A.I. Overexpression in Escherichia coli of 12 vitamin B12 biosynthetic enzymes (1995), Protein Expr. Purif., 6, 155-163.
[Blanche 1992] Blanche, F.; Thibaut, D.; Famechon, A.; Debussche, L.; Cameron, B.; Crouzet, J. Precorrin-6x reductase from Pseudomonas denitrificans: purification and characterization of the enzyme and identification of the structural gene (1992), J. Bacteriol., 174, 1036-1042.
[Shearer 1999] Shearer, N.; Hinsley, A.P.; Van Spanning, R.J.; Spiro, S. Anaerobic growth of Paracoccus denitrificans requires cobalamin: characterization of cobK and cobJ genes (1999), J. Bacteriol., 181, 6907-6913.
[Kiuchi 1992] Kiuchi, F.; Thibaut, D.; Debussche, L.; Leeper, F.; Blanche, F.; Battersby, A.R. Biosynthesis of vitamin B12: stereochemistry of transfer of a hydride equivalent from NADPH by precorrin-6x reductase (1992), J. Chem. Soc., Chem. Commun., 306-308.
[Kim 2005] Kim, W.; Major, T.A.; Whitman, W.B. Role of the precorrin 6-X reductase gene in cobamide biosynthesis in Methanococcus maripaludis (2005), Archaea, 1, 375-384.